Intracellular energy relocation in fat body cell of Drosophila and immune cell of human
Interaction between gut microbiota and toll-like receptor: from immunity to metabolism. Jensen H.C. Yiu, et al. J Mol Med (Berl). 2017;95(1):13-20. PMC5225216, Fig. 1

Intracellular energy relocation in fat body cell of Drosophila and immune cell of human. The fat body cell of Drosophila function as both metabolic and immune cell. Activation of toll and its adaptors, tube and dMyD88, results in the recruitment of Pelle kinase, subsequently inactivation of cactus (an orthologue of IκB), and the release of Dif (a transcription factor for antimicrobial genes). Simultaneously, insulin signaling is antagonized by the related proteins regulated by toll-induced Dif activation (left panel). Upon infection, activation of TLR in immune cell such as macrophage or dendritic cell stimulates inflammatory responses via the NFκB or IRF3 pathway, and IRF3 can also regulate metabolic response through interfering with the transcription activity of LXR, FXR, and RXR. In addition, phosphorylation of Akt mediated by the downstream kinases of TLR results in induction of glycolysis to generate ATP. Energy is being utilized to sustain the antimicrobial response (right panel)

Candidate Homo sapiens genes, from OCR of the figure and alias matching: MYD88, TIRAP, IRF3
